Type: synthetic organic

Targets:
Angiotensin-converting enzyme [ACE] (inhibitor, inhibition; pIC50 9.1; human; PMID 40168649)
Angiotensin-converting enzyme [ACE] (inhibitor, inhibition; pIC50 7.7; human; PMID 40168649)
Neutral endopeptidase [MME] (inhibitor, inhibition; pIC50 8.1; human; PMID 40168649)

Ligand: AD015